Protoporphyrin-IX biosynthesis in Burkholderia pseudomallei (strain 1106a)

Class: Porphyrin-containing compound metabolism

Sub-pathway: 5-aminolevulinate from L-glutamyl-tRNA(Glu)
Step 1 of 2: Glutamyl-tRNA reductase, gene hemA (BURPS1106A_3613), UniProt A3NZS3, EC 1.2.1.70
  (S)-4-amino-5-oxopentanoate + tRNA(Glu) + NADP(+) = L-glutamyl-tRNA(Glu) + NADPH + H(+) [RHEA:12344]
  Function: Catalyzes the NADPH-dependent reduction of glutamyl-tRNA(Glu) to glutamate 1-semialdehyde (GSA).
  Evidence for the pathway: by sequence model
Step 2 of 2: Glutamate-1-semialdehyde 2,1-aminomutase, gene hemL (BURPS1106A_3064), UniProt A3NY82, EC 5.4.3.8
  (S)-4-amino-5-oxopentanoate = 5-aminolevulinate [RHEA:14265]
  Cofactors: pyridoxal 5'-phosphate
  Location: Cytoplasm
  Evidence for the pathway: by sequence model

Sub-pathway: coproporphyrinogen-III from 5-aminolevulinate
Step 2 of 4: Porphobilinogen deaminase, gene hemC (BURPS1106A_1077), UniProt A3NSN6, EC 2.5.1.61
  4 porphobilinogen + H2O = hydroxymethylbilane + 4 NH4(+) [RHEA:13185]
  Cofactors: dipyrromethane
  Function: Tetrapolymerization of the monopyrrole PBG into the hydroxymethylbilane pre-uroporphyrinogen in several discrete steps.
  Evidence for the pathway: by sequence model
Step 4 of 4: Uroporphyrinogen decarboxylase, gene hemE (BURPS1106A_4036), UniProt A3P0Y4, EC 4.1.1.37
  uroporphyrinogen III + 4 H(+) = coproporphyrinogen III + 4 CO2 [RHEA:19865]
  Location: Cytoplasm
  Function: Catalyzes the decarboxylation of four acetate groups of uroporphyrinogen-III to yield coproporphyrinogen-III.
  Evidence for the pathway: by sequence model

Sub-pathway: protoporphyrinogen-IX from coproporphyrinogen-III (O2 route)
Step 1 of 1: Oxygen-dependent coproporphyrinogen-III oxidase, gene hemF (BURPS1106A_1238), UniProt A3NT46, EC 1.3.3.3
  coproporphyrinogen III + O2 + 2 H(+) = protoporphyrinogen IX + 2 CO2 + 2 H2O [RHEA:18257]
  Cofactors: a divalent metal cation
  Location: Cytoplasm
  Evidence for the pathway: by sequence model
